Reaction class: S4a-S4a:*-O2b:O1d+O1d+O1d-O1d+O1d+O1d
KEGG reaction class RC02862 (atom-type changes at the reaction centre, the different atoms and the matched atoms)

Substrate-product pairs:
- 3'-Phosphoadenylyl sulfate / Sulfite
- Sulfite / Adenylyl sulfate

Reactions:
- Thioredoxin + 3'-Phosphoadenylyl sulfate <=> Thioredoxin disulfide + Sulfite + Adenosine 3',5'-bisphosphate (R02021)
- AMP + Sulfite + FAD <=> Adenylyl sulfate + FADH2 (R08553)

Pathways:
- Sulfur metabolism (rn00920)
- Metabolic pathways (rn01100)
- Microbial metabolism in diverse environments (rn01120)
- Sulfur cycle (rn01320)

Orthologs:
- phosphoadenosine phosphosulfate reductase [EC:1.8.4.8 1.8.4.10] (K00390)
- adenylylsulfate reductase, subunit A [EC:1.8.99.2] (K00394)
- adenylylsulfate reductase, subunit B [EC:1.8.99.2] (K00395)
